Organism: Drosophila sechellia (Fruit fly)

Member: Cytoplasmic tRNA 2-thiolation protein 2, gene GM17005, UniProt B4I5W3
  Location: Cytoplasm
  Function: Plays a central role in 2-thiolation of mcm(5)S(2)U at tRNA wobble positions of tRNA(Lys), tRNA(Glu) and tRNA(Gln). May act by forming a heterodimer with NCS6/CTU1 that ligates sulfur from thiocarboxylated URM1 onto the uridine of tRNAs at wobble position.
  Evidence for the pathway: by sequence model
Member: Cytoplasmic tRNA 2-thiolation protein 1, gene GM20632, UniProt B4HSL7, EC 2.7.7.-
  Location: Cytoplasm
  Function: Plays a central role in 2-thiolation of mcm(5)S(2)U at tRNA wobble positions of tRNA(Lys), tRNA(Glu) and tRNA(Gln). Directly binds tRNAs and probably acts by catalyzing adenylation of tRNAs, an intermediate required for 2-thiolation. It is unclear whether it acts as a sulfurtransferase that transfers sulfur from thiocarboxylated URM1 onto the uridine of tRNAs at wobble position.
  Evidence for the pathway: by sequence model
Member: Adenylyltransferase and sulfurtransferase MOCS3, gene Uba4, UniProt B4HYP0, EC 2.7.7.80, 2.8.1.11
  [molybdopterin-synthase sulfur-carrier protein]-C-terminal Gly-Gly + ATP + H(+) = [molybdopterin-synthase sulfur-carrier protein]-C-terminal Gly-Gly-AMP + diphosphate [RHEA:43616]
  [molybdopterin-synthase sulfur-carrier protein]-C-terminal Gly-Gly-AMP + S-sulfanyl-L-cysteinyl-[cysteine desulfurase] + AH2 = [molybdopterin-synthase sulfur-carrier protein]-C-terminal-Gly-aminoethanethioate + L-cysteinyl-[cysteine desulfurase] + A + AMP + 2 H(+) [RHEA:48612]
  Cofactors: Zn(2+)
  Location: Cytoplasm, cytosol
  Evidence for the pathway: by sequence model
Member: Ubiquitin-related modifier 1 homolog, gene Urm1, UniProt B4HVA2
  Location: Cytoplasm
  Function: Acts as a sulfur carrier required for 2-thiolation of mcm(5)S(2)U at tRNA wobble positions of cytosolic tRNA(Lys), tRNA(Glu) and tRNA(Gln). Serves as sulfur donor in tRNA 2-thiolation reaction by being thiocarboxylated (-COSH) at its C-terminus by MOCS3. The sulfur is then transferred to tRNA to form 2-thiolation of mcm(5)S(2)U. Also acts as a ubiquitin-like protein (UBL) that is covalently conjugated via an isopeptide bond to lysine residues of target proteins such as Prx2/Jafrac1, Ciao1, Eip71CD and GILT1. The thiocarboxylated form serves as substrate for conjugation and oxidative stress specifically induces the formation of UBL-protein conjugates.
  Evidence for the pathway: by sequence model

Pathway: 5-methoxycarbonylmethyl-2-thiouridine-tRNA biosynthesis (trna modification) in Drosophila sechellia (Fruit fly).
